Ortholog: protein S100-P
KEGG ortholog K23771
Symbol: S100P

Functional classification:
  KEGG Orthology (KO) > Brite Hierarchies > Protein families: signaling and cellular processes > Domain-containing proteins not elsewhere classified
  Domain-containing proteins not elsewhere classified > EF-hand domain-containing proteins > S100 proteins

Genes in model organisms:
  Homo sapiens (human): S100P

Cross-references:
  TC: 8.A.81.1

References:
  Becker T et al. S100P, a novel Ca(2+)-binding protein from human placenta. cDNA cloning, recombinant protein expression and Ca2+ binding properties. Eur J Biochem 207:541-7 (1992) PMID:1633809
